EC 2.1.1.121: 6-O-methylnorlaudanosoline 5'-O-methyltransferase

Reaction catalysed:
- 6-O-methylnorlaudanosoline + S-adenosyl-L-methionine = nororientaline + S-adenosyl-L-homocysteine + H(+)
Comments:
- Nororientaline is a precursor of the alkaloid papaverine.
Class: Transferases (EC 2.-.-.-) > Transferring one-carbon groups (EC 2.1.-.-) > Methyltransferases (EC 2.1.1.-)
Rhea reactions: 6-O-methylnorlaudanosoline + S-adenosyl-L-methionine = nororientaline + S-adenosyl-L-homocysteine + H(+) (RHEA:11892)
